Organism: Mus musculus

Ligands in cell-cell communication lists:
1. Sodium: listed by MEBOCOST; metabolite transporter
2. Urea: listed by MEBOCOST; metabolite transporter

Receptor: Slc5a5
Protein name: Sodium/iodide cotransporter